NAA20-NAA25 complex
Homo sapiens, CORUM

The NAA20-NAA25 complex is associated with ribosomes. After knock-down of NAA20-NAA25 complex subunits, cells displayed a significantly reduced cellular proliferation.

Synonyms: NatB complex; hNAT3-hMDM20 complex
Functions: cytoplasm; N-terminal protein amino acid acetylation; regulation of cell cycle
Cell line: HEK293 cells
Purification: coimmunoprecipitation
Reference: PMID 18570629

Subunits (2):
- NAA25 (N-alpha-acetyltransferase 25, NatB auxiliary subunit): N-alpha-acetyltransferase 25, NatB auxiliary subunit
- NAA20 (N-alpha-acetyltransferase 20, NatB catalytic subunit): N-alpha-acetyltransferase 20
